tmem88a (ZFIN:ZDB-GENE-040426-1808)
GO-CAM causal activity model. Organism: Danio rerio.

Annotated activities:
- tmem88a acts causally upstream of or within myeloid cell differentiation [mutant phenotype: PMID 23072875]
- tmem88a acts causally upstream of or within primitive hemopoiesis [mutant phenotype: PMID 23072875]
- tmem88a acts causally upstream of or within negative regulation of canonical Wnt signaling pathway (part of cardiac muscle cell fate commitment) [mutant phenotype: PMID 23903195]